RHEA:27622: tritrans,polycis-undecaprenyl-diphosphate synthase [geranylgeranyl-diphosphate specific]

Enzyme classification: EC 2.5.1.89, tritrans,polycis-undecaprenyl-diphosphate synthase [geranylgeranyl-diphosphate specific]
Equation: geranylgeranyl diphosphate + 7 isopentenyl diphosphate = tri-trans,hepta-cis-undecaprenyl diphosphate + 7 diphosphate
Left side:
- geranylgeranyl diphosphate [geranylgeranyl diphosphate(3−)]: CHEBI:57533; formula C20H33O7P2, charge -3; SMILES CC(C)=CCCC(C)=CCCC(C)=CCCC(C)=CCOP(=O)([O-])OP(=O)([O-])[O-]
- 7 x isopentenyl diphosphate [isopentenyl diphosphate(3−)]: CHEBI:128769; formula C5H9O7P2, charge -3; SMILES C=C(C)CCOP(=O)([O-])OP(=O)([O-])[O-]
Right side:
- tri-trans,hepta-cis-undecaprenyl diphosphate [tri-trans,poly-cis-undecaprenyl diphosphate(3−)]: CHEBI:60388; formula C55H89O7P2, charge -3; SMILES CC(C)=CCC/C(C)=C/CC/C(C)=C/CC/C(C)=C/CC/C(C)=C\CC/C(C)=C\CC/C(C)=C\CC/C(C)=C\CC/C(C)=C\CC/C(C)=C\CC/C(C)=C\COP(=O)([O-])OP(=O)([O-])[O-]
- 7 x diphosphate [diphosphate(3−)]: CHEBI:33019; formula HO7P2, charge -3; SMILES O=P([O-])([O-])OP(=O)([O-])O
Reaction SMILES (left to right): CC(C)=CCCC(C)=CCCC(C)=CCCC(C)=CCOP(=O)([O-])OP(=O)([O-])[O-].C=C(C)CCOP(=O)([O-])OP(=O)([O-])[O-].C=C(C)CCOP(=O)([O-])OP(=O)([O-])[O-].C=C(C)CCOP(=O)([O-])OP(=O)([O-])[O-].C=C(C)CCOP(=O)([O-])OP(=O)([O-])[O-].C=C(C)CCOP(=O)([O-])OP(=O)([O-])[O-].C=C(C)CCOP(=O)([O-])OP(=O)([O-])[O-].C=C(C)CCOP(=O)([O-])OP(=O)([O-])[O-]>>CC(C)=CCC/C(C)=C/CC/C(C)=C/CC/C(C)=C/CC/C(C)=C\CC/C(C)=C\CC/C(C)=C\CC/C(C)=C\CC/C(C)=C\CC/C(C)=C\CC/C(C)=C\COP(=O)([O-])OP(=O)([O-])[O-].O=P([O-])([O-])OP(=O)([O-])O.O=P([O-])([O-])OP(=O)([O-])O.O=P([O-])([O-])OP(=O)([O-])O.O=P([O-])([O-])OP(=O)([O-])O.O=P([O-])([O-])OP(=O)([O-])O.O=P([O-])([O-])OP(=O)([O-])O.O=P([O-])([O-])OP(=O)([O-])O
Status: approved, chemically balanced.
Cross-references: KEGG R09730; MetaCyc RXN-11488

Enzymes curated in Swiss-Prot (20 proteins, 20 organisms):
- Sulfolobus acidocaldarius (strain ATCC 33909 / DSM 639 / JCM 8929 / NBRC 15157 / NCIMB 11770): uppS, Tritrans,polycis-undecaprenyl-diphosphate synthase (GGDP specific) (Q9HH76; experimental; PMID:11114943)
- Aeropyrum pernix (strain ATCC 700893 / DSM 11879 / JCM 9820 / NBRC 100138 / K1): uppS, Tritrans,polycis-undecaprenyl-diphosphate synthase (geranylgeranyl-diphosphate specific) (Q9YC66; by sequence model)
- Archaeoglobus fulgidus (strain ATCC 49558 / DSM 4304 / JCM 9628 / NBRC 100126 / VC-16): uppS, Tritrans,polycis-undecaprenyl-diphosphate synthase (geranylgeranyl-diphosphate specific) (O29049; by sequence model)
- Haloarcula marismortui (strain ATCC 43049 / DSM 3752 / JCM 8966 / VKM B-1809) (Halobacterium marismortui): uppS, Tritrans,polycis-undecaprenyl-diphosphate synthase (geranylgeranyl-diphosphate specific) (Q5V1I1; by sequence model)
- Halobacterium salinarum (strain ATCC 700922 / JCM 11081 / NRC-1) (Halobacterium halobium): uppS, Tritrans,polycis-undecaprenyl-diphosphate synthase (geranylgeranyl-diphosphate specific) (Q9HP68; by sequence model)
- Methanocaldococcus jannaschii (strain ATCC 43067 / DSM 2661 / JAL-1 / JCM 10045 / NBRC 100440) (Methanococcus jannaschii): uppS, Tritrans,polycis-undecaprenyl-diphosphate synthase (geranylgeranyl-diphosphate specific) (Q58767; by sequence model)
- Methanopyrus kandleri (strain AV19 / DSM 6324 / JCM 9639 / NBRC 100938): uppS, Tritrans,polycis-undecaprenyl-diphosphate synthase (geranylgeranyl-diphosphate specific) (Q8TXA7; by sequence model)
- Methanosarcina acetivorans (strain ATCC 35395 / DSM 2834 / JCM 12185 / C2A): uppS, Tritrans,polycis-undecaprenyl-diphosphate synthase (geranylgeranyl-diphosphate specific) (Q8TJQ7; by sequence model)
- Methanosarcina mazei (strain ATCC BAA-159 / DSM 3647 / Goe1 / Go1 / JCM 11833 / OCM 88) (Methanosarcina frisia): uppS, Tritrans,polycis-undecaprenyl-diphosphate synthase (geranylgeranyl-diphosphate specific) (Q8PZ76; by sequence model)
- Methanothermobacter thermautotrophicus (strain ATCC 29096 / DSM 1053 / JCM 10044 / NBRC 100330 / Delta H) (Methanobacterium thermoautotrophicum): uppS, Tritrans,polycis-undecaprenyl-diphosphate synthase (geranylgeranyl-diphosphate specific) (O26334; by sequence model)
- Picrophilus torridus (strain ATCC 700027 / DSM 9790 / JCM 10055 / NBRC 100828 / KAW 2/3): uppS, Tritrans,polycis-undecaprenyl-diphosphate synthase (geranylgeranyl-diphosphate specific) (Q6KZ89; by sequence model)
- Pyrobaculum aerophilum (strain ATCC 51768 / DSM 7523 / JCM 9630 / CIP 104966 / NBRC 100827 / IM2): uppS, Tritrans,polycis-undecaprenyl-diphosphate synthase (geranylgeranyl-diphosphate specific) (Q8ZU54; by sequence model)
- Pyrococcus abyssi (strain GE5 / Orsay): uppS, Tritrans,polycis-undecaprenyl-diphosphate synthase (geranylgeranyl-diphosphate specific) (Q9V157; by sequence model)
- Pyrococcus furiosus (strain ATCC 43587 / DSM 3638 / JCM 8422 / Vc1): uppS, Tritrans,polycis-undecaprenyl-diphosphate synthase (geranylgeranyl-diphosphate specific) (Q8U0I8; by sequence model)
- Pyrococcus horikoshii (strain ATCC 700860 / DSM 12428 / JCM 9974 / NBRC 100139 / OT-3): uppS, Tritrans,polycis-undecaprenyl-diphosphate synthase (geranylgeranyl-diphosphate specific) (O59258; by sequence model)
- Saccharolobus solfataricus (strain ATCC 35092 / DSM 1617 / JCM 11322 / P2) (Sulfolobus solfataricus): uppS, Tritrans,polycis-undecaprenyl-diphosphate synthase (geranylgeranyl-diphosphate specific) (Q980W4; by sequence model)
- Sulfurisphaera tokodaii (strain DSM 16993 / JCM 10545 / NBRC 100140 / 7) (Sulfolobus tokodaii): uppS, Tritrans,polycis-undecaprenyl-diphosphate synthase (geranylgeranyl-diphosphate specific) (Q976K2; by sequence model)
- Thermococcus kodakarensis (strain ATCC BAA-918 / JCM 12380 / KOD1) (Pyrococcus kodakaraensis (strain KOD1)): uppS, Tritrans,polycis-undecaprenyl-diphosphate synthase (geranylgeranyl-diphosphate specific) (Q5JGE1; by sequence model)
- Thermoplasma acidophilum (strain ATCC 25905 / DSM 1728 / JCM 9062 / NBRC 15155 / AMRC-C165): uppS, Tritrans,polycis-undecaprenyl-diphosphate synthase (geranylgeranyl-diphosphate specific) (Q9HKQ0; by sequence model)
- Thermoplasma volcanium (strain ATCC 51530 / DSM 4299 / JCM 9571 / NBRC 15438 / GSS1): uppS, Tritrans,polycis-undecaprenyl-diphosphate synthase (geranylgeranyl-diphosphate specific) (Q97B58; by sequence model)

Literature: PMID:11114943
